Category: PDZK1-interacting protein 1/SMIM24
Organism: Homo sapiens
Source: UniProt family, family

Members (2):
PDZK1IP1, SMIM24